Signaling pathways regulated by Shp1
Shp1 in Solid Cancers and Their Therapy. Alessia Varone, et al. Front Oncol. 2020;10:935. PMC7300250, F1

Overview of signaling pathways regulated by Shp1. Activation of growth factor receptors initiates signaling through Src, PI3K/Akt, JAK/STAT, and MAPKs axes. Once activated Src triggers a signal pathway that culminates with the assembly of Tiam/Rac1 complex at the plasma membrane and consequent formation of peripheral ruffles with stimulation of cell motility; Shp1 dephosphorylates Src on the inhibitory pTyr527 thus activating this cascade. Membrane receptor activation triggers the tyrosine phosphorylation of GIV that directly binds and activates PI3K; this in turn activates Akt inducing cytoskeletal rearrangements. Shp1 dephosphorylates GIV and inhibits Akt activation via the GIV-PI3K axis. Akt also phosphorylates p27(kip1) (p27) at Thr157, promoting its cytoplasmic localization and abolishing its inhibitory effect on cell cycle components like cyclin D1-Cdk 4/6 and cyclin E-Cdk 2 complexes; this results in increased pRb phosphorylation and dissociation from E2F, stimulation of transcriptional activity with consequent cell cycle progression. Shp1 blocks p27(kip1) nuclear localization through the regulation of PI3K/Akt activity. Shp1 also controls cell cycle progression regulating cyclin E localization. Following receptor stimulation, activated JAK phosphorylates STAT3, resulting in the translocation of activated STAT3 (p-STAT3) to the nucleus; Shp1 can directly dephosphorylate STAT3 or its upstream JAK thereby hampering STAT3-regulated cellular proliferation and survival, angiogenesis, apoptosis, migration, and invasion. Finally, Shp1 is involved in the attenuation of growth factors induced cell proliferation trough inhibition of MAPKs pathway.

Automatic matches of the figure's words to Homo sapiens gene names (unchecked): SRC, RAC1, STAT3, CDK2, CDK6, CDK4, BCL2, CDH1
